heme acquisition protein HasA
KEGG ortholog K12545
Symbol: hasA

Genes in model organisms:
Pseudomonas aeruginosa PAO1: hasAp
